Organism: Mus musculus
Source: miRTarBase
Content: experimentally tested microRNA to target interactions; genes are those of the organism named

Weak evidence from HITS-CLIP聽, PMID 24038734 (1):
Kras

microRNA: hsa-miR-761
